Caption: Scheme summarizing the protective effect of isoliquiritigenin (ISL) on lipopolysaccharide (LPS)-induced acute lung injury (ALI) and the underlying mechanisms. ISL treatment significantly alleviated LPS-induced ALI via the restriction of oxidative and inflammatory injury, which was associated with activation of AMP-activated protein kinase (AMPK)/Nrf2/antioxidant response element signaling and inhibition of NOD-like receptor protein 3 (NLRP3) and NF-κB pathways. Nevertheless, the inhibition of NLRP3 and NF-κB pathways by ISL could be Nrf2-dependent or Nrf2-independent, respectively.
Paper: Isoliquiritigenin Activates Nuclear Factor Erythroid-2 Related Factor 2 to Suppress the NOD-Like Receptor Protein 3 Inflammasome and Inhibits the NF-κB Pathway in Macrophages and in Acute Lung Injury. Qinmei Liu, et al. Front Immunol. 2017;8:1518. PMC5677786, F11
Pathway figure: Scheme summarizing the protective effect of isoliquiritigenin (ISL) on lipopolysaccharide (LPS)-induced acute lung injury (ALI) and the underlying mechanisms
